MNXR178285: RXN-9044.c

Reaction: caffeic acid (MNXM1370996) = 3,4,6-trihydroxy-cis-cinnamate (MNXM481963)
Not balanced or not checked.
Compounds:
- caffeic acid (MNXM1370996; chebi:36281), C9H8O4, charge 0, SMILES O=C(O)C=CC1=CC(O)=C(O)C=C1
- 3,4,6-trihydroxy-cis-cinnamate (MNXM481963; seedM:cpd25046), C9H7O5, charge -1, SMILES O=C([O-])/C=C\C1=CC(O)=C(O)C=C1O

The same reaction in each source database:
- ModelSEED rxn28421 (RXN-9044.c): CAFFEATE = 3,4,6-trihydroxy-cis-cinnamate
